# Pdlim2 (PDZ and LIM domain 2)

Organism: Mus musculus
Source: UbiBrowser, known E3 ligase substrates

E3 family: SINGLE_OTHER

Substrates (2):
- Stat1 (signal transducer and activator of transcription 1): PMID 22199232
- Rela (Rela proto-oncogene, NFKB subunit): PMID 22199232
